nitric-oxide reductase (cytochrome c)
Rhea reaction RHEA:30211

Enzyme classification: EC 1.7.2.5, nitric-oxide reductase (cytochrome c)
Equation: nitrous oxide + 2 Fe(III)-[cytochrome c] + H2O = 2 nitric oxide + 2 Fe(II)-[cytochrome c] + 2 H(+)
Left side:
- nitrous oxide [dinitrogen oxide]: CHEBI:17045; formula N2O, charge 0; SMILES N#[N+][O-]
- H2O [water]: CHEBI:15377; formula H2O, charge 0; SMILES O
- 2 x Fe(III)-[cytochrome c]: GENERIC:14399; reactive part Fe(3+) (CHEBI:29034)
Right side:
- 2 x nitric oxide: CHEBI:16480; formula NO, charge 0; SMILES [N]=O
- 2 x Fe(II)-[cytochrome c]: GENERIC:10350; reactive part Fe(2+) (CHEBI:29033)
- 2 x H(+) [hydron]: CHEBI:15378; formula H, charge 1; SMILES [H+]
Reaction SMILES (left to right): N#[N+][O-].[Fe+3].[Fe+3].[H]O[H]>>[N]=O.[N]=O.[Fe+2].[Fe+2].[H+].[H+]
Status: approved, chemically balanced.
Gene Ontology function: GO:0016966 nitric oxide reductase activity
Cross-references: MetaCyc NITRIC-OXIDE-REDUCTASE-RXN; KEGG R00294

Enzymes curated in Swiss-Prot (2 proteins, 2 organisms):
- Stutzerimonas stutzeri (Pseudomonas stutzeri): norB, Nitric oxide reductase subunit B (P98008; experimental; PMID:2542222)
- Pseudomonas aeruginosa (strain ATCC 15692 / DSM 22644 / CIP 104116 / JCM 14847 / LMG 12228 / 1C / PRS 101 / PAO1): norB, Nitric oxide reductase subunit B (Q59647)

Literature: PMID:9521721, PMID:9748316, PMID:21109633, PMID:15504726, PMID:9623801, PMID:2542222
